# SELL
Organism: Homo sapiens
Protein name: L-selectin

Receptors in cell-cell communication lists:
CD34 (Hematopoietic progenitor cell antigen CD34): listed by Baccin 2019 (via LIANA), CellChatDB (via LIANA), CellChatDB v2, Cellinker (via LIANA), NicheNet v1, OmniPath ligrecextra; most lists have ligand and receptor the other way round; SELL signalling; cell-cell contact; predicted; PMID 7692600, 8977216, 12889478
MADCAM1 (Mucosal addressin cell adhesion molecule 1): listed by CellChatDB (via LIANA), CellChatDB v2, LIANA consensus, NicheNet v1, NicheNet v2, OmniPath ligrecextra; SELL signalling; cell-cell contact; KEGG: hsa04514
PODXL (Podocalyxin): listed by CellChatDB (via LIANA), CellChatDB v2, Cellinker (via LIANA), LIANA consensus, NicheNet v2; most lists have ligand and receptor the other way round; SELL signalling; cell-cell contact; PMID 22814396
SELPLG (P-selectin glycoprotein ligand 1): listed by CellPhoneDB (via LIANA), NicheNet v1, NicheNet v2, OmniPath ligrecextra; most lists have ligand and receptor the other way round; predicted; PMID 10725346
GLYCAM1 (Putative glycosylation-dependent cell adhesion molecule 1): listed by CellChatDB (via LIANA), CellChatDB v2, OmniPath ligrecextra; SELL signalling; cell-cell contact; KEGG: hsa04514
UNC5D (Netrin receptor UNC5D): listed by Cellinker (via LIANA), NicheNet v2
CD4 (T-cell surface glycoprotein CD4): listed by NicheNet v1; predicted
PODXL2 (Podocalyxin-like protein 2): listed by Baccin 2019 (via LIANA); most lists have ligand and receptor the other way round
SELE (E-selectin): listed by NicheNet v1; predicted
VCAN (Versican core protein): listed by Cellinker (via LIANA); most lists have ligand and receptor the other way round